One subsystem of OptFlux repository model iAC560, a genome-scale metabolic model of Leishmania major strain Friedlin: 6 reactions and 3 genes.

- 4 Coumarate + ATP + CoA => 4 Coumaroyl CoA + AMP + Diphosphate in the cytosol. 4-Coumarate:CoA ligase (AMP-forming) (EC 6.2.1.12), encoded by LmjF19.0985 or LmjF19.1005.
- ATP + CoA + Ferulate + 3 H => AMP + Feruloyl CoA + Diphosphate in the cytosol. Ferulate:CoA ligase (AMP-forming) (EC 6.2.1.12), encoded by LmjF19.0985 or LmjF19.1005.
- ATP + CoA + 3 H + Sinapate => AMP + Diphosphate + Sinapoyl CoA in the cytosol. Sinapate:CoA ligase (AMP-forming) (EC 6.2.1.12), encoded by LmjF19.0985 or LmjF19.1005.
- 3 4 Dihydroxy trans cinnamate + ATP + CoA + 3 H => AMP + Caffeoyl CoA + Diphosphate in the cytosol. 3,4-Dihydroxy-trans-cinnamate:CoA ligase (AMP-forming) (EC 6.2.1.12), encoded by LmjF19.0985 or LmjF19.1005.
- ATP + trans Cinnamate + CoA + 4 H => AMP + Cinnamoyl CoA + Diphosphate in the cytosol. trans-Cinnamate:CoA ligase (AMP-forming) (EC 6.2.1.12), encoded by LmjF19.0985 or LmjF19.1005.
- 3 4 5 Trihydroxystilbene + H2O => 3 3 4 5 Tetrahydroxystilbene + 2 H in the cytosol. 3,4',5-Trihydroxystilbene hydroxylase, encoded by LmjF27.0090.

Genes: LmjF19.0985, LmjF19.1005, LmjF27.0090

Subsystem: *Stilbene, Coumarine, and Lignin Metabolism